Possible Homo sapiens genes, matched automatically to the figure's text: ATR, CDK2, MTOR, AQP1, RIPK1, RIPK3, MLKL, SLC7A11, SLC3A2, GPX4, FADD, TRADD, CDO1
Possible Mus musculus genes, matched automatically to the figure's text: Atr, Cdk2, Mtor, Aqp1, Ripk1, Ripk3, Mlkl, Slc7a11, Slc3a2, Gpx4, Fadd, Tradd, Cdo1

Caption: The key mitotic catastrophe, necroptosis and ferroptosis pathways in triple-negative breast cancer (TNBC). a DNA damage inhibits checkpoint kinase 1 (chk1) and cyclin-dependent kinase (CDK) 2 targets and then inhibits the recovery of cell cycle checkpoints, resulting in mitotic catastrophe. The rad3-related protein (ATR)-chk1 signaling pathway is activated in the absence of G2 checkpoints, restores S/G2 and G2/M cell cycle checkpoints and avoids the production of mitotic catastrophe. PI3K-like kinase (PIKK)/mammalian target of rapamycin (mTOR) inhibitors cause the accumulation of single-stranded deoxyribonucleic acid (ssDNA), replication catastrophe and mitotic failure, and ultimately lead to mitotic catastrophe. Polo-like kinase 1 (Plk1)-interacting checkpoint helicase (PICH) depletion can also lead to mitotic catastrophe. Bromodomain and extraterminal protein (BET) inhibitors eventually cause mitotic catastrophe by inhibiting B-cell lymphoma-extra-large (Bcl-xL). The production of the above mitotic catastrophe will eventually cause the death of TNBC cells; b Aquaporin1 (AQP1) can inhibit receptor-interacting protein (RIPK) 1/RIPK3/mixed lineage kinase domain-like (MLKL)-mediated necroptosis by binding to the D324 site of RIPK1. The fas associated via death domain (FADD)/TNFRSF1A associated via death domain (TRADD) complex depends on both RIPK1/caspase-8-mediated apoptosis and RIPK1/RIPK3/MLKL-mediated necroptosis. The production of the above necroptosis will eventually cause the death of TNBC cells; c Zn protoporphyrin IX (Znpp) inhibits the accumulation of unstable iron pools by inhibiting HO-1, reduces reactive oxygen species (ROS) levels and reduces ferroptosis caused by lipid peroxidation. Cystine enters and exits the cell membrane through solute carrier family 7 member 11 (SLC7A11)/solute carrier family 3 member 2 (SLC3A2), converts to cysteine, causes glutathione (GSH) levels to rise, activates Glutathione peroxidase 4 (GPX4) and inhibits ferroptosis caused by lipid peroxidation. The production of the above ferroptosis will eventually cause the death of TNBC cells
Paper: Targeting regulated cell death (RCD) with small-molecule compounds in triple-negative breast cancer: a revisited perspective from molecular mechanisms to targeted therapies. Minru Liao, et al. J Hematol Oncol. 2022;15:44. PMC9006445, F3
Pathway figure: Targeting regulated cell death (RCD) with small-molecule compounds in triple-negative breast cancer: a revisited perspective from molecular mechanisms to targeted therapies
